Pathway figure: The proposed pathway for energy production, based on the KEGG-associated proteins found in the proteome of L
Paper: Quantitative Proteogenomics and the Reconstruction of the Metabolic Pathway in Lactobacillus mucosae LM1. Edward Alain B. Pajarillo, et al. Korean J Food Sci Anim Resour. 2015;35(5):692-702. PMC4670900, F4
Text mining of the figure suggests these Homo sapiens genes: HPR, GAPDH, SDHA, PTS
Text mining of the figure suggests these Mus musculus genes: Gapdh, Sdha, Pts

Caption: The proposed pathway for energy production, based on the KEGG-associated proteins found in the proteome of L. mucosae LM1. (A) Breakdown of carbohydrate molecules in L. mucosae LM1 is via the phosphoketolase pathway. (B) Putative citrate uptake and fermentation pathways in L. mucosae LM1. Citrate is converted to malate to be used either as a substrate for energy production or to produce short chain fatty acid, succinate.
